A compound

## Properties
* Formula: C31H44N4O5
* Exact mass: 552.3312
* Mol weight: 552.70

Name of this compound: Pandamine
KEGG compound C10012

## Cross-references
* CAS: 10233-81-5
* PubChem: 12198
* KNApSAcK: C00002007
* NIKKAJI: J28.592G
